SynGO synapse annotation of Mal2
Organism: Rattus norvegicus
Type: Gene Ontology causal activity model
Rationale: Quantitative proteomic comparisons indicates an enrichment of MAL2 in synaptic vesicles that harbour vGlut-1 and would store glutamate. An antibody that shows specificity for MAL-2 based on peptide antigen competition is used. Western blotting of synaptic subcellular fractions, immunofluoresence co-localization with synaptic vesicle markers, immunogold electron labelling of purified synaptic vesicles and within intact tissue all evidence MAL-2 as a bona-fide synaptic vesicle membrane protein.. Experimental description: Rat tissue is largely used as explicitly stated in Methods: Male Wistar rats (300-350g) but figures mention mouse hippocampal and cerebellar sections (e.g. figure 8). Citation to previous papers in the immunoisolation section of materials and methods would suggest that immuno-isolation of synaptic vesicles used rat as starting material.

Annotated activities:
1. activity of Mal2 [cell fractionation, cell-based assay, confocal microscopy, direct assay, electron microscopy, immunodetection assay, mass spectrometry, qualitative western immunoblotting: PMID 20053882]
   occurs in: synaptic vesicle membrane (part of glutamatergic synapse (part of hippocampal formation)) [PMID 20053882]
2. activity of Mal2 [cell fractionation, cell-based assay, confocal microscopy, direct assay, electron microscopy, immunodetection assay, mass spectrometry, qualitative western immunoblotting: PMID 20053882]
   occurs in: synaptic vesicle membrane (part of glutamatergic synapse (part of cerebellum)) [PMID 20053882]

Gene products: Mal2